# ARHGDIB
Organism: Homo sapiens
Identifier: P52566
Protein name: Rho GDP-dissociation inhibitor 2

Regulation collected from pathway and interaction resources:
1. SRC (Proto-oncogene tyrosine-protein kinase Src) acts on ARHGDIB [HPRD, PhosphoSite, REACH, RLIMS-P, SIGNOR, Sparser, iPTMnet, phosphoELM; PMID 19321744, 21199781, 24055812, 26431493, 26707877, 32903764]
2. CASP3 (Caspase-3) activates ARHGDIB [ACSN, ELM, HINT, HPRD, SPIKE, Wang; PMID 11989976, 17959595, 8626669, 18723680]
3. EZR (Ezrin) inhibits ARHGDIB [ACSN, HPRD; PMID 10047517, 12045227, 9287351]
4. RAC1 (Ras-related C3 botulinum toxin substrate 1) acts on ARHGDIB [HPRD, REACH, Sparser; PMID 9799233, 31075185, 31225446]
5. ABL1 (Tyrosine-protein kinase ABL1) acts on ARHGDIB [PhosphoSite, REACH, Sparser; PMID 24055812, 32903764]
6. PRKCA (Protein kinase C alpha type) inhibits ARHGDIB [PhosphoSite, REACH, RLIMS-P, SIGNOR, Sparser, iPTMnet; PMID 22469974, 31075185]
7. MAP3K20 (Mitogen-activated protein kinase kinase kinase 20) inhibits ARHGDIB [SIGNOR; PMID 19272173]
8. RNF128 (E3 ubiquitin-protein ligase RNF128) activates ARHGDIB [SIGNOR; PMID 17114425]
9. SYK (Tyrosine-protein kinase SYK) acts on ARHGDIB [PhosphoSite, REACH, Sparser, iPTMnet; PMID 32903764]
10. Signalling regulators without a cited paper, each activates ARHGDIB: PTK2B [Wang]
11. CUX1 (Homeobox protein cut-like 1) induces transcription of ARHGDIB [Pavlidis2021; PMID 19635798]
12. CUX1 (Protein CASP) induces transcription of ARHGDIB [Pavlidis2021; PMID 19635798]
13. ETS1 (Protein C-ets-1) induces transcription of ARHGDIB [ARACNe-GTEx, ExTRI, GEREDB, NTNU.Curated, PAZAR, DoRothEA confidence D; PMID 18006811]
14. FOXP3 (Forkhead box protein P3) regulates transcription of ARHGDIB [HTRIdb; PMID 20554955]
15. hsa-miR-34a targets the mRNA of ARHGDIB [miRTarBase, ncRDeathDB; PMID 23349340]
16. hsa-miR-34a* targets the mRNA of ARHGDIB [ncRDeathDB; PMID 23349340]
17. Phosphorylation at Tyr24 by SRC [HPRD, PhosphoSite, REACH, RLIMS-P, SIGNOR, Sparser, phosphoELM; PMID 19321744, 24055812, 32903764]; SYK [PhosphoSite, REACH, Sparser; PMID 32903764]; ABL1 [PhosphoSite, REACH, Sparser; PMID 32903764]
18. Phosphorylation at Ser31 by PRKCA [PhosphoSite, REACH, RLIMS-P, SIGNOR, Sparser; PMID 22469974, 31075185]
19. Phosphorylation at Tyr130 by ABL1 [PhosphoSite, REACH, Sparser; PMID 24055812, 32903764]
20. Phosphorylation at Tyr153 by SRC [PhosphoSite, REACH, SIGNOR, Sparser; PMID 19321744, 21199781, 24055812, 26431493, 26707877, 32903764]
21. Binding partners, no direction known: RAC2 [HINT, HPRD, SPIKE; PMID 10655614]; RHOH [HINT, HPRD; PMID 11368848, 11809807]; VAV1 [HPRD, Lit-BM-17, MPPI, NetPath, SPIKE, Wang; PMID 10664460, 12386169]

Intercellular roles and location: intracellular
NetPath pathways: T Cell Receptor (TCR)